Pathway figure: TNFA Stimulates Colonic Myofibroblast Migration via COX-2 and Hsp27
Paper: TNF-α Stimulates Colonic Myofibroblast Migration via COX-2 and Hsp27. Shyla Saini, et al. J Surg Res. ;204(1):145-152. PMC5391874, F6
Text mining of the figure suggests these Homo sapiens genes: MAPK14, MAPK13, HSPB1, TNF, MAPK11, MAPK12

Caption: TNF-α stimulated Hsp27 phosphorylation, COX-2 expression, and myofibroblast migration through the P38 MAPK pathway. Myofibroblast migration was inhibited by SB203580, an inhibitor of P38 MAPK, Hsp27 siRNA, and NS398, a COX-2-specific inhibitor. P38: p38 MAPK. MFB: myofibroblast. COX-2: cyclo-oxygenase-2.
